Montirelin hydrate (JAN)
KEGG drug D09845

Properties
Formula: C17H24N6O4S. 4H2O
Exact mass: 480.2002
Mol weight: 480.54

Efficacy
Thyrotropin-releasing hormone receptor agonist

Targets
TRHR

Pathways of the targets
Neuroactive ligand-receptor interaction (hsa04080)

Classification
Target-based classification of drugs > G Protein-coupled receptors > Rhodopsin family > Thyrotropin-releasing hormone > TRHR

Comment
Thyrotropin-releasing hormone
Chemical structure group: DG01347

Cross-references
PubChem: 124490584
LigandBox: D09845
